ATP3 (SGD:S000000243)
Organism: Saccharomyces cerevisiae S288C
Type: Gene Ontology causal activity model

Annotated activities:
- ATP3 acts in proton motive force-driven ATP synthesis [direct assay: PMID 20691145]
Other statements:
- ATP3 (contributes to proton-transporting ATP synthase activity, rotational mechanism) [direct assay: PMID 20691145]
- ATP3 (contributes to proton-transporting ATPase activity, rotational mechanism) [mutant phenotype: PMID 7929329]
- ATP3 (located in mitochondrion) [high throughput direct assay: PMID 24769239]
- ATP3 (part of proton-transporting ATP synthase complex) [mutant phenotype: PMID 7929329]